An enzyme

Reaction:
* (2E,6E)-farnesyl diphosphate = alpha-guaiene + diphosphate

Reactions in KEGG:
* trans,trans-Farnesyl diphosphate <=> alpha-Guaiene + Diphosphate (R09887)

Substrates:
* (2E,6E)-farnesyl diphosphate

Products:
* alpha-guaiene; diphosphate

This enzyme is alpha-guaiene synthase.
EC 4.2.3.87
Class: Lyases > Carbon-oxygen lyases > Acting on phosphates
Systematic name: (2Z,6E)-farnesyl-diphosphate diphosphate-lyase (cyclizing, alpha-guaiene-forming)
Also called: PatTps177 (gene name)

Comment:
* Requires Mg2+. The enzyme from Pogostemon cablin gives 13% alpha-guaiene as well as 37% (-)-patchoulol (see EC 4.2.3.70), 13% delta-guaiene (see EC 4.2.3.93), and traces of at least ten other sesquiterpenoids [1]. In Aquilaria crassna three clones of the enzyme gave about 80% delta-guaiene and 20% alpha-guaiene, with traces of alpha-humulene. A fourth clone gave 54% delta-guaiene and 45% alpha-guaiene [2].

Orthologs:
* patchoulol/alpha-guaiene/delta-guaiene synthase (TPS177, K15807)
* alpha/delta-guaiene synthase (C2_3_4, K22036)

History:
* EC 4.2.3.87 created 2011

References:
* Deguerry F et al. The diverse sesquiterpene profile of patchouli, Pogostemon cablin, is correlated with a limited number of sesquiterpene synthases. Arch Biochem Biophys 454:123-36 (2006) PMID:16970904
* Kumeta Y and Ito M. Characterization of delta-guaiene synthases from cultured cells of Aquilaria, responsible for the formation of the sesquiterpenes in agarwood. Plant Physiol 154:1998-2007 (2010) PMID:20959422
